# bifunctional hemolysin/adenylate cyclase
KEGG ortholog K22944
Symbol: cyaA
EC: 4.6.1.1

[Reactions catalysed]
ATP <=> 3',5'-Cyclic AMP + Diphosphate (R00089)

[Pathways]
Purine metabolism (map00230)
Pertussis (map05133)

[Modules]
Pertussis pathogenicity signature, T1SS (M00575)

[Functional classification]
KEGG Orthology (KO) > Brite Hierarchies > Protein families: signaling and cellular processes > Bacterial toxins
Enzymes > 4. Lyases > 4.6  Phosphorus-oxygen lyases > 4.6.1  Phosphorus-oxygen lyases (only sub-subclass identified to date) > 4.6.1.1  adenylate cyclase
Bacterial toxins > Type III toxins: Intracellular toxins > Adenylate cyclase > Adenylate cyclase toxin (ACT)

[Cross-references]
COG: COG2931
GO: 0008294

[References]
Glaser P et al. Secretion of cyclolysin, the calmodulin-sensitive adenylate cyclase-haemolysin bifunctional protein of Bordetella pertussis. EMBO J 7:3997-4004 (1988) PMID:2905265
